Regulon: S15 regulon
Species: Vibrio splendidus LGP32
Database: RegPrecise 3
Biological process: Ribosome biogenesis
Regulator family: RF00114
Regulog: S15 - Vibrionales
Regulator type: RNA regulatory element
Size: 1 genes in 1 operons
Method: comparative genomics reconstruction; positions are relative to the first gene's start codon

Regulated operons:
- rpsO. Element: GCGTAGCGGCTGAAT... at -64 (score 91.4). Genes: rpsO (VS_2479): SSU ribosomal protein S15p (S13e).
